Relations of Homo sapiens MTHFD1 in KEGG, through Pathway Commons
Pathway Commons derived these pairs by rule from the database's reactions. Any PMIDs belong to those reactions, and may not test the pair.

MTHFD1 catalyses a step that follows the step catalysed by ASPA; GGH; GLDC [PMID 8218174, 12937168, 15355973].